Data on one enzyme class from the literature (BRENDA) (part 5 of 13)
Reaction: Endohydrolysis of RNA in RNA/DNA hybrids. Three different cleavage modes: 1. sequence-specific internal cleavage of RNA. Human immunodeficiency virus type 1 and Moloney murine leukemia virus enzymes prefer to cleave the RNA strand one nucleotide away from the RNA-DNA junction. 2. RNA 5'-end directed cleavage 13-19 nucleotides from the RNA end. 3. DNA 3'-end directed cleavage 15-20 nucleotides away from the primer terminus.

Inhibitors (-) (continued):
- 4-[[(4-fluorophenyl)methyl]amino]-1-hydroxypyrido[2,3-d]pyrimidin-2(1H)-one; Human immunodeficiency virus 1 [Velthuisen 2014]
- 4-[[4'-(aminomethyl)[1,1'-biphenyl]-4-yl]methyl]-1-hydroxy-1,8-naphthyridin-2(1H)-one; Human immunodeficiency virus 1 [Tang 2019]
- 4-[[4'-(aminomethyl)biphenyl-4-yl]methyl]-1-hydroxy-1,8-naphthyridin-2(1H)-one; Human immunodeficiency virus 1 [Ilina 2012]
- 4-[[4-([4-[(E)-2-cyanovinyl]-2,6-dimethylphenyl]amino)pyrimidin-2-yl]amino]benzonitrile (i.e. TMC278 or rilpivirine, enzyme-bound structure, overview); Human immunodeficiency virus 1 [Chung 2011]
- 4-acetyl-2,7-dihydroxy-5-methylcyclohepta-2,4,6-trien-1-one; Human immunodeficiency virus 1 [Murelli 2016]
- 4-benzoyl-2,7-dihydroxy-5-methylcyclohepta-2,4,6-trien-1-one; Human immunodeficiency virus 1 [Murelli 2016]
- 4-benzyl-2-hydroxy-isoquinoline-1,3(2H,4H)-dione (keto-form; mixture of th mixed ketoenol forms); Human Immunodeficiency Virus [Billamboz 2011a]
- 4-benzyl-3-(benzylsulfanyl)-5-(furan-2-yl)-4H-1,2,4-triazole inhibitor indentified by FRET-based high-throughput screening assay; Human immunodeficiency virus 1 [Di Grandi 2010]
- 4-benzyl-3-(benzylsulfanyl)-5-(thiophen-2-yl)-4H-1,2,4-triazole inhibitor indentified by FRET-based high-throughput screening assay; Human immunodeficiency virus 1 [Di Grandi 2010]
- 4-benzyl-3-(benzylsulfanyl)-5-phenyl-4H-1,2,4-triazole inhibitor indentified by FRET-based high-throughput screening assay; Human immunodeficiency virus 1 [Di Grandi 2010]
- 4-benzyl-3-(furan-2-yl)-5-[(4-methoxybenzyl)sulfanyl]-4H-1,2,4-triazole; Human immunodeficiency virus 1 [Di Grandi 2010]
- 4-benzyl-3-[(4-chlorobenzyl)sulfanyl]-5-(furan-2-yl)-4H-1,2,4-triazole; Human immunodeficiency virus 1 [Di Grandi 2010]
- 4-benzyl-3-[(4-chlorobenzyl)sulfanyl]-5-(thiophen-2-yl)-4H-1,2,4-triazole inhibitor indentified by FRET-based high-throughput screening assay; Human immunodeficiency virus 1 [Di Grandi 2010]
- 4-benzyl-3-[(4-chlorobenzyl)sulfanyl]-5-phenyl-4H-1,2,4-triazole; Human immunodeficiency virus 1 [Di Grandi 2010]
- 4-benzyl-3-[(4-methoxybenzyl)sulfanyl]-5-(thiophen-2-yl)-4H-1,2,4-triazole; Human immunodeficiency virus 1 [Di Grandi 2010]
- 4-benzyl-3-[(4-methoxybenzyl)sulfanyl]-5-phenyl-4H-1,2,4-triazole inhibitor indentified by FRET-based high-throughput screening assay; Human immunodeficiency virus 1 [Di Grandi 2010]
- 4-heptyl-2-hydroxy-isoquinoline-1,3(2H,4H)-dione (enol form); Human Immunodeficiency Virus [Billamboz 2011a]
- 4-hexyl-2-hydroxy-isoquinoline-1,3(2H,4H)-dione (keto-form; mixture of th mixed ketoenol forms); Human Immunodeficiency Virus [Billamboz 2011a]
- 4-tert-butyl-N'-[(E)-(2-hydroxynaphthalen-1-yl)methylidene]benzohydrazide; Human immunodeficiency virus 1 [Ilina 2012]
- 5,6-dimethyl-2-(4-nitrophenyl)thieno[2,3-d]pyrimidin-4(3H)-one; Human immunodeficiency virus type 1 group M subtype B [Corona 2016]
- 5,7-dihydroxy-2-(1-hydroxy-1-methyl-2-phenylaminoethyl)-9-methyl-1,2,3,4-tetrahydrobenzocyclohepten-6-one; Human immunodeficiency virus 1 [Chung 2011]
- 5,7-dihydroxy-2-(1-hydroxy-1-methyl-2-phenylsulfanylethyl)-9-methyl-1,2,3,4-tetrahydrobenzocyclohepten-6-one; Human immunodeficiency virus 1 [Chung 2011]
- 5,7-dihydroxy-2-(1-hydroxy-1-methyl-2-piperidin-1-ylethyl)-9-methyl-1,2,3,4-tetrahydrobenzocyclohepten-6-one; Human immunodeficiency virus 1 [Chung 2011]
- 5,7-dihydroxy-2-(1-hydroxy-2-imadazol-1-yl-1-methyl ethyl)-9-methyl-1,2,3,4-tetrahydrobenzocyclohepten-6-one; Human immunodeficiency virus 1 [Chung 2011]
- 5,7-dihydroxy-2-(1-hydroxy-ethyl)-9-methyl-1,2,3,4-tetrahydrobenzocyclohepten-6-one; Human immunodeficiency virus 1 [Chung 2011]
- 5,7-dihydroxy-2-isopropenyl-9-methyl-1,2,3,4-tetrahydrobenzocyclohepten-6-one (i.e. manicol, the alpha-hydroxytroplone potently and specifically inhibits HIV RT ribonuclease H, enzyme-bound structure, overview); Human immunodeficiency virus 1 [Chung 2011]
- 5-(1,1-dioxido-1,2-thiazinan-2-yl)-N-(4-fluorobenzyl)-8-hydroxy-1,6-naphthyridine-7-carboxamide; Human immunodeficiency virus 1 [Velthuisen 2014]
- 5-(4-chlorophenyl)-3-hydroxythieno[2,3-d]pyrimidine-2,4(1H,3H)-dione; Human immunodeficiency virus 1 [Kankanala 2017]
- 5-benzyl-6-ethyl-1-(((4-fluorobenzyl)oxy)methyl)-3-hydroxypyrimidine-2,4(1H,3H)-dione; Human immunodeficiency virus 1 [Wang 2018b]
- 5-bromo-6-((4-bromophenyl)thio)-3-hydroxypyrimidine-2,4(1H,3H)-dione; Human immunodeficiency virus 1 [Wang 2018a]
- 5-ethyl-1-(((4-fluorobenzyl)oxy)methyl)-6-(4-fluorophenyl)-3-hydroxypyrimidine-2,4(1H,3H)-dione; Human immunodeficiency virus 1 [Wang 2018b]
- 5-nitrofuran-2-carboxylic acid [[4-(4-bromophenyl)-thiazol-2-yl]-(tetrahydrofuran-2-ylmethyl)-carbamoyl]-methyl ester; Moloney murine leukemia virus [Fuji 2009]
- 5-nitrofuran-2-carboxylic acid [[4-(4-bromophenyl)-thiazol-2-yl]-(tetrahydrofuran-2-ylmethyl)-carbamoyl]-methyl ester (additionally inhibits HIV-1 replication effectively. Inhibitor has little effect on bacterial RNase H activity in vitro); Human immunodeficiency virus 1 [Fuji 2009]
- 5-nitrofuran-2-carboxylic acid adamantan-1-carbamoyl methyl ester; Moloney murine leukemia virus [Fuji 2009]
- 5-nitrofuran-2-carboxylic acid adamantan-1-carbamoyl methyl ester (inhibitor has little effect on bacterial RNase H activity in vitro); Human immunodeficiency virus 1 [Fuji 2009]
- 6-( (3'- fluoro-[1,1'-biphenyl]-4-yl)methyl)-3-hydroxypyrimidine-2,4(1H,3H)-dione; Human immunodeficiency virus 1 [Wang 2018b]
- 6-((2',4'-bis(trifluoromethyl)-[1,1'-biphenyl]-4-yl)methyl)-3-hydroxypyrimidine-2,4(1H,3H)-dione; Human immunodeficiency virus 1 [Wang 2018b]
- 6-((2',4'-dichloro-[1,1'-biphenyl]-4-yl)methyl)-3-hydroxypyrimidine-2,4(1H,3H)-dione; Human immunodeficiency virus 1 [Wang 2018b]
- 6-((2',4'-difluoro-[1,1'-biphenyl]-4-yl)methyl)-3-hydroxypyrimidine-2,4(1H,3H)-dione; Human immunodeficiency virus 1 [Wang 2018b]
- 6-((2',4'-dimethoxy-[1,1'-biphenyl]-3-yl)amino)-3-hydroxy-1-methylpyrimidine-2,4(1H,3H)-dione; Human immunodeficiency virus 1 [Tang 2016]
- 6-((2',4'-dimethoxy-[1,1'-biphenyl]-3-yl)amino)-3-hydroxypyrimidine-2,4(1H,3H)-dione; Human immunodeficiency virus 1 [Tang 2016]
- 6-((2',4'-dimethoxy-[1,1'-biphenyl]-4-yl)amino)-3-hydroxy-1-methylpyrimidine-2,4(1H,3H)-dione; Human immunodeficiency virus 1 [Tang 2016]
- 6-((2',6'-dimethoxy-[1,1'-biphenyl]-3-yl)amino)-3-hydroxy-1-methylpyrimidine-2,4(1H,3H)-dione; Human immunodeficiency virus 1 [Tang 2016]
- 6-((2',6'-dimethoxy-[1,1'-biphenyl]-3-yl)amino)-3-hydroxypyrimidine-2,4(1H,3H)-dione; Human immunodeficiency virus 1 [Tang 2016]
- 6-((2-(3,5-dimethylisoxazol-4-yl)phenyl)amino)-3-hydroxy-1-methylpyrimidine-2,4(1H,3H)-dione; Human immunodeficiency virus 1 [Tang 2016]
- 6-((2-bromophenyl)thio)-3-hydroxypyrimidine-2,4(1H,3H)-dione; Human immunodeficiency virus 1 [Wang 2018a]
- 6-((2-ethylphenyl)thio)-3-hydroxypyrimidine-2,4(1H,3H)-dione; Human immunodeficiency virus 1 [Wang 2018a]
- 6-((2-fluorophenyl)thio)-3-hydroxypyrimidine-2,4(1H,3H)-dione; Human immunodeficiency virus 1 [Wang 2018a]
- 6-((3',4'-dimethoxy-[1,1'-biphenyl]-3-yl)amino)-3-hydroxy-1-methylpyrimidine-2,4(1H,3H)-dione; Human immunodeficiency virus 1 [Tang 2016]
- 6-((3',4'-dimethoxy-[1,10-biphenyl]-4-yl)thio)-3-hydroxypyrimidine-2,4(1H,3H)-dione; Human immunodeficiency virus 1 [Wang 2018a]
- 6-((3',5'-dimethoxy-[1,1'-biphenyl]-3-yl)amino)-3-hydroxy-1-methylpyrimidine-2,4(1H,3H)-dione; Human immunodeficiency virus 1 [Tang 2016]
- 6-((3',5'-dimethoxy-[1,1'-biphenyl]-4-yl)amino)-3-hydroxy-1-methylpyrimidine-2,4(1H,3H)-dione; Human immunodeficiency virus 1 [Tang 2016]
- 6-((3',5'-dimethoxy-[1,1'-biphenyl]-4-yl)amino)-3-hydroxypyrimidine-2,4(1H,3H)-dione; Human immunodeficiency virus 1 [Tang 2016]
- 6-((3',5'-dimethoxy-[1,1'-biphenyl]-4-yl)methyl)-1-(ethoxymethyl)-3-hydroxy-5-methylpyrimidine-2,4(1H,3H)-dione; Human immunodeficiency virus 1 [Wang 2018b]
- 6-((3',5'-dimethoxy-[1,1'-biphenyl]-4-yl)thio)-3-hydroxypyrimidine-2,4(1H,3H)-dione; Human immunodeficiency virus 1 [Wang 2018a]
- 6-((3'-chloro-4'-fluoro-[1,1'-biphenyl]-3-yl)thio)-3-hydroxypyrimidine-2,4(1H,3H)-dione; Human immunodeficiency virus 1 [Wang 2018a]
- 6-((3'-chloro-5'-(trifluoromethyl)-[1,1'-biphenyl]-3-yl)methyl)-3-hydroxypyrimidine-2,4(1H,3H)-dione; Human immunodeficiency virus 1 [Wang 2018b]
- 6-((3'-chloro-5'-(trifluoromethyl)-[1,1'-biphenyl]-4-yl)methyl)-3-hydroxypyrimidine-2,4(1H,3H)-dione; Human immunodeficiency virus 1 [Wang 2018b]
- 6-((3'-chloro-[1,1'-biphenyl ] - 4 -yl)methyl)-3-hydroxypyrimidine-2,4(1H,3H)-dione; Human immunodeficiency virus 1 [Wang 2018b]
- 6-((3'-chloro-[1,1'-biphenyl ]-3-yl)methyl)-3-hydroxypyrimidine-2,4(1H,3H)-dione; Human immunodeficiency virus 1 [Wang 2018b]
- 6-((3'-fluoro-4'-methoxy-[1,1'-biphenyl]-3-yl)methyl)-3-hydroxypyrimidine-2,4(1H,3H)-dione; Human immunodeficiency virus 1 [Wang 2018b]
- 6-((3'-fluoro-4'-methoxy-[1,1'-biphenyl]-4-yl)methyl)-3-hydroxypyrimidine-2,4(1H,3H)-dione; Human immunodeficiency virus 1 [Wang 2018b]
- 6-((3'-fluoro-4'-methoxy-[1,1'-biphenyl]-4-yl)thio)-3-hydroxypyrimidine-2,4(1H,3H)-dione; Human immunodeficiency virus 1 [Wang 2018a]
- 6-((3'-fluoro-[1,1'-biphenyl]-3-yl)methyl)-3-hydroxypyrimidine-2,4(1H,3H)-dione; Human immunodeficiency virus 1 [Wang 2018b]
- 6-((3'-fluoro-[1,1'-biphenyl]-3-yl)thio)-3-hydroxypyrimidine-2,4(1H,3H)-dione; Human immunodeficiency virus 1 [Wang 2018a]
- 6-((3'-fluoro-[1,1'-biphenyl]-4-yl)thio)-3-hydroxypyrimidine-2,4(1H,3H)-dione; Human immunodeficiency virus 1 [Wang 2018a]
- 6-((3-bromophenyl)thio)-3-hydroxypyrimidine-2,4(1H,3H)-dione; Human immunodeficiency virus 1 [Wang 2018a]
- 6-((3-chlorophenyl)thio)-3-hydroxypyrimidine-2,4(1H,3H)-dione; Human immunodeficiency virus 1 [Wang 2018a]
- 6-((3-fluorophenyl)thio)-3-hydroxypyrimidine-2,4(1H,3H)-dione; Human immunodeficiency virus 1 [Wang 2018a]
- 6-((4'-chloro-3'-fluoro-[1,1'-biphenyl]-4-yl)methyl)-1-(ethoxymethyl)-3-hydroxypyrimidine-2,4(1H,3H)-dione; Human immunodeficiency virus 1 [Wang 2018b]
- 6-((4'-chloro-3'-fluoro-[1,1'-biphenyl]-4-yl)methyl)-3-hydroxypyrimidine-2,4(1H,3H)-dione; Human immunodeficiency virus 1 [Wang 2018b]
- 6-((4'-chloro-[1,1'-biphenyl ]-3-yl)methyl)-3-hydroxypyrimidine-2,4(1H,3H)-dione; Human immunodeficiency virus 1 [Wang 2018b]
- 6-((4'-chloro-[1,1'-biphenyl]-2-yl)oxy)-3-hydroxy-1-methylpyrimidine-2,4(1H,3H)-dione; Human immunodeficiency virus 1 [Tang 2016]
- 6-((4'-chloro-[1,1'-biphenyl]-3-yl)amino)-3-hydroxypyrimidine-2,4(1H,3H)-dione; Human immunodeficiency virus 1 [Tang 2016]
- 6-((4'-chloro-[1,1'-biphenyl]-3-yl)thio)-3-hydroxypyrimidine-2,4(1H,3H)-dione; Human immunodeficiency virus 1 [Wang 2018a]
- 6-((4'-chloro-[1,1'-biphenyl]-4-yl)amino)-3-hydroxypyrimidine-2,4(1H,3H)-dione; Human immunodeficiency virus 1 [Tang 2016]
- 6-((4'-chloro-[1,1'-biphenyl]-4-yl)oxy)-3-hydroxy-1-methylpyrimidine-2,4(1H,3H)-dione; Human immunodeficiency virus 1 [Tang 2016]
- 6-((4'-chloro-[1,1'-biphenyl]-4-yl)thio)-3-hydroxypyrimidine-2,4(1H,3H)-dione; Human immunodeficiency virus 1 [Wang 2018a]
- 6-((4'-fluoro-3'-methyl-[1,1'-biphenyl]-3-yl)methyl)-3-hydroxypyrimidine-2,4(1H,3H)-dione; Human immunodeficiency virus 1 [Wang 2018b]
- 6-((4'-fluoro-3'-methyl-[1,1'-biphenyl]-4-yl)methyl)-3-hydroxypyrimidine-2,4(1H,3H)-dione; Human immunodeficiency virus 1 [Wang 2018b]
- 6-((4'-fluoro-3'-methyl-[1,1'-biphenyl]-4-yl)thio)-3-hydroxypyrimidine-2,4(1H,3H)-dione; Human immunodeficiency virus 1 [Wang 2018a]
- 6-((4'-fluoro-[1,1'-biphenyl]-2-yl)thio)-3-hydroxypyrimidine-2,4(1H,3H)-dione; Human immunodeficiency virus 1 [Wang 2018a]
- 6-((4'-fluoro-[1,1'-biphenyl]-3-yl)amino)-3-hydroxypyrimidine-2,4(1H,3H)-dione; Human immunodeficiency virus 1 [Tang 2016]
- 6-((4'-fluoro-[1,1'-biphenyl]-3-yl)thio)-3-hydroxypyrimidine-2,4(1H,3H)-dione; Human immunodeficiency virus 1 [Wang 2018a]
- 6-((4'-fluoro-[1,1'-biphenyl]-4-yl)thio)-3-hydroxypyrimidine-2,4(1H,3H)-dione; Human immunodeficiency virus 1 [Wang 2018a]
- 6-((4-(3,5-dimethylisoxazol-4-yl)phenyl)amino)-3-hydroxy-1-methylpyrimidine-2,4(1H,3H)-dione; Human immunodeficiency virus 1 [Tang 2016]
- 6-((4-bromophenyl)thio)-3-hydroxy-5-iodopyrimidine-2,4(1H,3H)-dione; Human immunodeficiency virus 1 [Wang 2018a]
- 6-((4-bromophenyl)thio)-3-hydroxypyrimidine-2,4(1H,3H)-dione; Human immunodeficiency virus 1 [Wang 2018a]
- 6-((4-chlorophenyl)thio)-3-hydroxypyrimidine-2,4(1H,3H)-dione; Human immunodeficiency virus 1 [Wang 2018a]
- 6-((4-ethylphenyl)thio)-3-hydroxypyrimidine-2,4(1H,3H)-dione; Human immunodeficiency virus 1 [Wang 2018a]
- 6-((4-fluorophenyl)thio)-3-hydroxypyrimidine-2,4(1H,3H)-dione; Human immunodeficiency virus 1 [Wang 2018a]
- 6-(3',4'-dimethoxy-[1,10-biphenyl]-4-carbonyl)-3-hydroxypyrimidine-2,4(1H,3H)-dione; Human immunodeficiency virus 1 [Tang 2019]
- 6-(3',5'-dimethyl-[1,10-biphenyl]-4-carbonyl)-3-hydroxypyrimidine-2,4(1H,3H)-dione; Human immunodeficiency virus 1 [Tang 2019]
- 6-(3,5-dimethylbenzoyl)-3-hydroxypyrimidine-2,4(1H,3H)-dione; Human immunodeficiency virus 1 [Tang 2019]
- 6-(3-bromobenzyl)-3-hydroxypyrimidine-2,4(1H,3H)-dione; Human immunodeficiency virus 1 [Wang 2018b]
- 6-(4'-chloro-3'-fluoro-[1,10-biphenyl]-4-carbonyl)-3-hydroxypyrimidine-2,4(1H,3H)-dione; Human immunodeficiency virus 1 [Tang 2019]
- 6-(4'-fluoro-3'-methyl-[1,10-biphenyl]-4-carbonyl)-3-hydroxypyrimidine-2,4(1H,3H)-dione; Human immunodeficiency virus 1 [Tang 2019]
- 6-(4'-fluoro-[1,1'-biphenyl]-4-carbonyl)-3-hydroxypyrimidine-2,4(1H,3H)-dione; Human immunodeficiency virus 1 [Tang 2019]
- 6-(4-bromobenzyl)-3-hydroxypyrimidine-2,4(1H,3H)-dione; Human immunodeficiency virus 1 [Wang 2018b]
- 6-(4-chlorophenyl)-3-hydroxythieno[3,2-d]pyrimidine-2,4(1H,3H)-dione; Human immunodeficiency virus 1 [Kankanala 2017]
- 6-(4-fluorobenzoyl)-3-hydroxypyrimidine-2,4(1H,3H)-dione; Human immunodeficiency virus 1 [Tang 2019]
- 6-(4-fluorophenyl)-3-hydroxythieno[3,2-d]pyrimidine-2,4(1H,3H)-dione; Human immunodeficiency virus 1 [Kankanala 2017]
- 6-([1,1'-biphenyl]-2-yloxy)-3-hydroxy-1-methylpyrimidine-2,4-(1H,3H)-dione; Human immunodeficiency virus 1 [Tang 2016]
- 6-([1,1'-biphenyl]-3-carbonyl)-1-(ethoxymethyl)-3-hydroxypyrimidine-2,4(1H,3H)-dione; Human immunodeficiency virus 1 [Tang 2019]
- 6-([1,1'-biphenyl]-3-carbonyl)-3-hydroxypyrimidine-2,4(1H,3H)-dione; Human immunodeficiency virus 1 [Tang 2019]
- 6-([1,1'-biphenyl]-3-ylamino)-3-hydroxy-1-methylpyrimidine-2,4-(1H,3H)-dione; Human immunodeficiency virus 1 [Tang 2016]
- 6-([1,1'-biphenyl]-3-ylmethyl)-3-hydroxypyrimidine-2,4(1H,3H)-dione; Human immunodeficiency virus 1 [Wang 2018b]
- 6-([1,1'-biphenyl]-3-yloxy)-3-hydroxy-1-methylpyrimidine-2,4-(1H,3H)-dione; Human immunodeficiency virus 1 [Tang 2016]
- 6-([1,1'-biphenyl]-4-carbonyl)-1-(ethoxymethyl)-3-hydroxypyrimidine-2,4(1H,3H)-dione; Human immunodeficiency virus 1 [Tang 2019]
- 6-([1,1'-biphenyl]-4-carbonyl)-3-hydroxypyrimidine-2,4(1H,3H)-dione; Human immunodeficiency virus 1 [Tang 2019]
- 6-([1,1'-biphenyl]-4-yl)-1-(ethoxymethyl)-3-hydroxy-5-methylpyrimidine-2,4(1H,3H)-dione; Human immunodeficiency virus 1 [Wang 2018b]
- 6-([1,1'-biphenyl]-4-ylamino)-3-hydroxy-1-methylpyrimidine-2,4-(1H,3H)-dione; Human immunodeficiency virus 1 [Tang 2016]
- 6-([1,1'-biphenyl]-4-ylmethyl)-1-(ethoxymethyl)-3-hydroxypyrimidine-2,4(1H,3H)-dione; Human immunodeficiency virus 1 [Wang 2018b]
- 6-([1,1'-biphenyl]-4-ylmethyl)-3-hydroxypyrimidine-2,4(1H,3H)-dione; Human immunodeficiency virus 1 [Wang 2018b]
- 6-([1,1'-biphenyl]-4-yloxy)-3-hydroxy-1-methylpyrimidine-2,4-(1H,3H)-dione; Human immunodeficiency virus 1 [Tang 2016]
- 6-([1,1'-biphenyl]-4-ylthio)-3-hydroxypyrimidine-2,4(1H,3H)-dione; Human immunodeficiency virus 1 [Wang 2018a]
- 6-[(4'-chloro[1,1'-biphenyl]-3-yl)amino]-3-hydroxypyrimidine-2,4(1H,3H)-dione; Human immunodeficiency virus 1 [Wang 2018b]
- 6-[([1,1'-biphenyl]-4-yl)amino]-3-hydroxypyrimidine-2,4(1H,3H)-dione; Human immunodeficiency virus 1 [Wang 2018b, Tang 2019]
- 6-[([1,1'-biphenyl]-4-yl)methyl]-2-hydroxyisoquinoline-1,3(2H,4H)-dione; Human immunodeficiency virus 1 [Tang 2019]
- 6-[([1,1'-biphenyl]-4-yl)methyl]-3-hydroxypyrimidine-2,4(1H,3H)-dione; Human immunodeficiency virus 1 [Tang 2019]
- 6-[([1,1'-biphenyl]-4-yl)oxy]-3-hydroxypyrimidine-2,4(1H,3H)-dione; Human immunodeficiency virus 1 [Tang 2019]
- 6-[([1,1'-biphenyl]-4-yl)sulfanyl]-3-hydroxypyrimidine-2,4(1H,3H)-dione; Human immunodeficiency virus 1 [Tang 2019]
- 6-[1-(4-fluorophenyl)methyl-1H-pyrrol-2-yl)]-2,4-dioxo-5-hexenoic acid ethyl ester (i.e. RDS1643, RNase H inhibitor); Human immunodeficiency virus 1 [Ngoutane Mfopa 2018]
- 6-[1-(4-fluorophenyl)methyl-1H-pyrrol-2-yl]-2,4-dioxo-5-hexenoic acid ethyl ester (i.e. RDS-1643, shows relatively weak but selective inhibitory activity against RNase H); Human immunodeficiency virus 1 [Ilina 2012]
- 6-[4-(diethylamino)phenoxy]-3-[ethoxy(hydroxy)methyl]-1,4-dihydroxy-1,8-naphthyridin-2(1H)-one; Human immunodeficiency virus 1 [Su 2010]
- 6-benzyl-1-(((4-fluorobenzyl)oxy)methyl)-5-isopropyl-3-methoxypyrimidine-2,4(1H,3H)-dione; Human immunodeficiency virus 1 [Wang 2018b]
- 6-benzyl-1-(((4-fluorobenzyl)oxy)methyl)-5-isopropyl-3-methylpyrimidine-2,4(1H,3H)-dione; Human immunodeficiency virus 1 [Wang 2018b]
- 6-benzyl-1-(ethoxymethyl)-3-hydroxy-5-(propan-2-yl)pyrimidine-2,4(1H,3H)-dione; Human immunodeficiency virus 1 [Wang 2018b]
- 6-benzyl-1-[(benzyloxy)methyl]-3-hydroxy-5-(propan-2-yl)pyrimidine-2,4(1H,3H)-dione; Human immunodeficiency virus 1 [Wang 2018b]
- 6-benzyl-1-[2-(4-fluorophenyl)ethyl]-3-hydroxy-5-(propan-2-yl)pyrimidine-2,4(1H,3H)-dione; Human immunodeficiency virus 1 [Wang 2018b]
- 6-benzyl-1-[3-(4-fluorophenyl)propyl]-3-hydroxy-5-(propan-2-yl)pyrimidine-2,4(1H,3H)-dione; Human immunodeficiency virus 1 [Wang 2018b]
- 6-benzyl-1-[4-(4-fluorophenyl)butyl]-3-hydroxy-5-(propan-2-yl)pyrimidine-2,4(1H,3H)-dione; Human immunodeficiency virus 1 [Wang 2018b]
- 6-benzyl-1-[[(2,4-difluorophenyl)methoxy]methyl]-3-hydroxy-5-(propan-2-yl)pyrimidine-2,4(1H,3H)-dione; Human immunodeficiency virus 1 [Wang 2018b]
- 6-benzyl-1-[[(3-chloro-2-fluorophenyl)methoxy]methyl]-3-hydroxy-5-(propan-2-yl)pyrimidine-2,4(1H,3H)-dione; Human immunodeficiency virus 1 [Wang 2018b]
- 6-benzyl-1-[[(4-fluorophenyl)methoxy]methyl]-3-hydroxy-5-(propan-2-yl)pyrimidine-2,4(1H,3H)-dione; Human immunodeficiency virus 1 [Wang 2018b]
- 6-benzyl-1-[[3-(4-fluorophenyl)propoxy]methyl]-3-hydroxy-5-(propan-2-yl)pyrimidine-2,4(1H,3H)-dione; Human immunodeficiency virus 1 [Wang 2018b]
- 6-benzyl-1-[[4-(4-fluorophenyl)butoxy]methyl]-3-hydroxy-5-(propan-2-yl)pyrimidine-2,4(1H,3H)-dione; Human immunodeficiency virus 1 [Wang 2018b]
- 6-benzyl-3-hydroxythieno[2,3-d]pyrimidine-2,4(1H,3H)-dione; Human immunodeficiency virus 1 [Kankanala 2017]
- 7-(4-chlorophenyl)-3-hydroxyquinazoline-2,4(1H,3H)-dione; Human immunodeficiency virus 1 [Kankanala 2017]
- 7-benzyl-3-hydroxy-5,6,7,8-tetrahydropyrido[4',3':4,5]thieno[2,3-d]pyrimidine-2,4(1H,3H)-dione hydrochloride; Human immunodeficiency virus 1 [Kankanala 2017]
- 7-benzyl-3-hydroxyhexahydropyrido[3,4-d]pyrimidine-2,4(1H,3H)-dione hydrochloride; Human immunodeficiency virus 1 [Kankanala 2017]
- 7-ethyl-3-hydroxy-5,6,7,8-tetrahydropyrido[4',3':4,5]thieno[2,3-d]pyrimidine-2,4(1H,3H)-dione hydrochloride; Human immunodeficiency virus 1 [Kankanala 2017]
- 8-hydroxy-1,6-naphthyridine-7-carboxylic acid; Human immunodeficiency virus 1 [Velthuisen 2014]
- 9,10-dioxo-2-(2-oxo-2-phenylethoxy)-9,10-dihydroanthracen-1-yl acetate; Human immunodeficiency virus 1 [Esposito 2011]
- 9,10-dioxo-2-(2-oxopropoxy)-9,10-dihydroanthracen-1-yl acetate (10% inhibition); Human immunodeficiency virus 1 [Esposito 2011]
- 9,10-dioxo-2-(prop-2-en-1-yloxy)-9,10-dihydroanthracen-1-yl acetate; Human immunodeficiency virus 1 [Esposito 2011]
- 9,10-dioxo-2-(prop-2-yn-1-yloxy)-9,10-dihydroanthracen-1-yl acetate; Human immunodeficiency virus 1 [Esposito 2011]
- 9,10-dioxo-2-[(2-oxopentan-3-yl)oxy]-9,10-dihydroanthracen-1-yl acetate (inhibits the RNase H function and is inactive on the DNA polymerase function); Human immunodeficiency virus 1 [Esposito 2011]
- 9,10-dioxo-2-[(3-oxobutan-2-yl)oxy]-9,10-dihydroanthracen-1-yl acetate; Human immunodeficiency virus 1 [Esposito 2011]
- 9,10-dioxo-9,10-dihydroanthracene-1,2-diyl diacetate (12% inhibition); Human immunodeficiency virus 1 [Esposito 2011]
- 9,10-dioxo-9,10-dihydroanthracene-1,2-diyl dibenzoate; Human immunodeficiency virus 1 [Esposito 2011]
- [2-(4-chlorophenyl)hydrazinylidene]propanedioic acid (additionally inhibits DNA strand transfer and DNA polymerase activity of the retroviral reverse transcriptase); Human immunodeficiency virus 1 [Gabbara 1999]
- [2-(4-chlorophenyl)hydrazinylidene]propanedioic acid (inhibits RNase H activity, does not significantly affect DNA polymerase activity of reverse transcriptase. In the absence of DNA synthesis, [2-(4-chlorophenyl)hydrazinylidene]propanedioic acid interferes with the translocation, or repositioning, of the enzyme on the RNA-DNA template duplex. Inhibitor is highly specific for human immunodeficiency virus. The dicarboxylic acid moiety is essential for activity, and Mg2+ chelates directly with a Kd value of 2.4 mM); Human immunodeficiency virus 1 [Davis 2000]
- Abacavir; Human immunodeficiency virus 1 [Singh 2010]
- Abacavir (a nucleoside reverse transcriptase inhibitor); Human immunodeficiency virus 1 [Delviks-Frankenberry 2010]
- actinomycin D (limits the enzyme to the first strand synthesis); Moloney murine leukemia virus [Roth 1985]
- ARK-2452; Human immunodeficiency virus 1 [Farias 2011]
- beta-thujaplicinol; Human immunodeficiency virus 1, Moloney murine leukemia virus [Farias 2011, Billamboz 2011b, Corona 2014]
- beta-thujaplicinol (a non-competitive inhibitor of RNase H); Human immunodeficiency virus 1 [Murelli 2016]
- beta-thujaplicinol (shows submicromolar inhibitory activity against RNase H); Human immunodeficiency virus 1 [Ilina 2012]
- beta-thujaplicinol (slow-binding RNase H inhibitor with noncompetitive kinetics that forms a tropylium ion that interacts favorably with reverse transcriptase and the RNA:DNA substrate); Human immunodeficiency virus 1 [Himmel 2009]
- beta-thujaplicinol (weak inhibition at 0.05 mM); Human immunodeficiency virus 1 [Beilhartz 2014]
- bis[3-(phosphonatooxy)propyl] phosphate; Moloney murine leukemia virus [Kumar 2010]
- Delavirdine; Human immunodeficiency virus 1 [Singh 2010]
- delaviridine (a nonnucleoside reverse transcriptase inhibitor); Human immunodeficiency virus 1 [Delviks-Frankenberry 2010]
- design, synthesis and biological evaluations of N-hydroxy thienopyrimidine-2,4-diones as inhibitors of HIV reverse transcriptase-associated RNase H, antiviral activity, overview. The compounds potently and selectively inhibit RNase H with considerable potency against HIV-1 in cell culture. They also show inhibition of integrase strand transfer (INST) activity. Structure-activity-relationship analysis. Molecular modeling of analogues 3-hydroxy-6-phenylthieno[2,3-d]pyrimidine-2,4(1H,3H)-dione and 5-(4-chlorophenyl)-3-hydroxythieno[2,3-d]pyrimidine-2,4(1H,3H)-dione at the RNase H active site. Analysis of the enzyme's crystal structure in complex with inhibitor 6-benzyl-3-hydroxythieno[2,3-d]pyrimidine-2,4(1H,3H)-dione; Human immunodeficiency virus 1 [Kankanala 2017]
- Dextran sulfate (more potent inhibitor of RNase H than of reverse transcriptase. 50% infective dose corresponds to 0.1 nM); Human immunodeficiency virus 1 [Moelling 1989]
- didanosine; Human immunodeficiency virus 1 [Singh 2010]
- didanosine (a nucleoside reverse transcriptase inhibitor); Human immunodeficiency virus 1 [Delviks-Frankenberry 2010]
- dihydroxybenzoyl naphthyl hydrazone; Human immunodeficiency virus 1 [Ilina 2012]
- diketoacid; Moloney murine leukemia virus [Billamboz 2011b]
- dimethyl 3-(chloromethyl)-5,7-dihydroxy-6-oxocyclohepta-2,4,7-triene-1,2-dicarboxylate; Human immunodeficiency virus 1 [Murelli 2016]
- dimethyl 5,7-dihydroxy-3-(methoxymethyl)-6-oxocyclohepta-2,4,7-triene-1,2-dicarboxylate; Human immunodeficiency virus 1 [Murelli 2016]
- dimethyl 5,7-dihydroxy-3-methyl-6-oxocyclohepta-2,4,7-triene-1,2-dicarboxylate; Human immunodeficiency virus 1 [Murelli 2016]
- dolutegravir; Human immunodeficiency virus 1 [Tang 2019]
- EDTA; Human immunodeficiency virus 1 [Ngoutane Mfopa 2018]
- efavirenz; Human immunodeficiency virus 1 [Esposito 2011, Singh 2010]
- efavirenz (a nonnucleoside reverse transcriptase inhibitor); Human immunodeficiency virus 1 [Delviks-Frankenberry 2010]
- efavirenz (second generation non-nucleoside reverse transcriptase inhibitor, shows the effect of simultaneously reorienting domain motions and obstructing the p66 thumb fluctuations); Human immunodeficiency virus 1 [Temiz 2002]
- efavirenz (stronger effect of mutation N348I on RNase H susceptibility to nevirapine as compared with efavirenz); Human immunodeficiency virus 1 [Biondi 2010]
- Emtricitabine; Human immunodeficiency virus 1 [Singh 2010]
- Emtricitabine (a nucleoside reverse transcriptase inhibitor); Human immunodeficiency virus 1 [Delviks-Frankenberry 2010]
- ethyl (2Z)-4-[1-(4-fluorobenzyl)-4-oxo-7-(pyrrolidin-1-yl)-1,4-dihydroquinolin-3-yl]-2-hydroxy-4-oxobut-2-enoate; Human immunodeficiency virus 1 [Costi 2014]
- ethyl (5E)-6-[1-(2,4-dimethylbenzyl)-1H-pyrrol-2-yl]-2,4-dioxohex-5-enoate; Human immunodeficiency virus 1 [Corona 2014]
- ethyl (5E)-6-[1-(2-chlorobenzyl)-1H-pyrrol-2-yl]-2,4-dioxohex-5-enoate (selectively inhibits RNase H activity in the low micromolar range); Human immunodeficiency virus 1 [Corona 2014]
- ethyl (5E)-6-[1-(3-methoxybenzyl)-1H-pyrrol-2-yl]-2,4-dioxohex-5-enoate; Human immunodeficiency virus 1 [Corona 2014]
- ethyl (5E)-6-[1-(4-fluorobenzyl)-1H-pyrrol-2-yl]-2,4-dioxohex-5-enoate; Human immunodeficiency virus 1 [Beilhartz 2010, Corona 2014]
- ethyl (5E)-6-[1-(4-fluorobenzyl)-1H-pyrrol-3-yl]-2,4-dioxohex-5-enoate; Human immunodeficiency virus 1 [Corona 2014]
- ethyl (5E)-6-[1-(4-fluorobenzyl)-4-phenyl-1H-pyrrol-3-yl]-2,4-dioxohex-5-enoate; Human immunodeficiency virus 1 [Corona 2014]
- ethyl 1,4-dihydroxy-2-oxo-1,2-dihydro-1,8-naphthyridine-3-carboxylate; Human immunodeficiency virus 1 [Ilina 2012]
- ethyl 1,4-dihydroxy-2-oxo-1,2-dihydro-1,8-naphthyridine-3-carboxylate (interactions between MK1 and two Mn2+ ions, which are coordinated by the RNase H active site residues D443, E478, D498, and D549, binding structure, overview. In addition, G444, S499, A538, H539, V552, and S553 contribute to the binding site); Human immunodeficiency virus 1 [Su 2010]
- ethyl 2-(2-fluorobenzamido)-5,6,7,8-tetrahydro-4H-cyclohepta[b]thiophene-3-carboxylate; Human immunodeficiency virus type 1 group M subtype B [Corona 2016]
- ethyl 2-(4-chlorobenzamido)-5,6,7,8-tetrahydro-4H-cyclohepta[b]thiophene-3-carboxylate; Human immunodeficiency virus type 1 group M subtype B [Corona 2016]
- ethyl 4,6-dihydroxy-2,7-dimethyl-5-oxocyclohepta-1,3,6-triene-1-carboxylate; Human immunodeficiency virus 1 [Murelli 2016]
- ethyl 4,6-dihydroxy-2-methyl-5-oxocyclohepta-1,3,6-triene-1-carboxylate; Human immunodeficiency virus 1 [Murelli 2016]
- Etravirine; Human immunodeficiency virus 1 [Singh 2010]
- Etravirine (a nonnucleoside reverse transcriptase inhibitor); Human immunodeficiency virus 1 [Delviks-Frankenberry 2010]
- F3284-8495 (specific inhibitor with low micromolar potency in vitro); Human immunodeficiency virus 1 [Himmel 2014]
- F3385-2581; Human immunodeficiency virus 1 [Himmel 2014]
- F3385-2588; Human immunodeficiency virus 1 [Himmel 2014]
- F3385-2590; Human immunodeficiency virus 1 [Himmel 2014]
- Foscarnet; Human immunodeficiency virus 1 [Singh 2010]
- GSK5750 (active site inhibitor); Human immunodeficiency virus 1 [Beilhartz 2014]
- guanylyl-(3'->5')-guanosine (89% inhibition of RNase H at 0.05 microM); Human immunodeficiency virus 1 [Allen 1996]
- heparin (inhibits substrate binding by the enzyme, in the samples that are pretreated with DTT, the addition of heparin strongly inhibits the reaction and completely eliminates off-register cleavage); Human immunodeficiency virus 1 [Figiel 2017]
- heparin (more potent inhibitor of RNase H than of reverse transcriptase. 50% infective dose corresponds to 0.5-1.5 nM); Human immunodeficiency virus 1 [Moelling 1989]

Enzyme: EC 3.1.26.13: retroviral ribonuclease H.

References:
[Roth 1985] Roth, M.J.; Tanese, N.; Goff, S.P. Purification and characterization of murine retroviral reverse transcriptase expressed in Escherichia coli (1985), J. Biol. Chem., 260, 9326-9335.
[Fuji 2009] Fuji, H.; Urano, E.; Futahashi, Y.; Hamatake, M.; Tatsumi, J.; Hoshino, T.; Morikawa, Y.; Yamamoto, N.; Komano, J. Derivatives of 5-nitrofuran-2-carboxylic acid carbamoyl methyl ester inhibit RNase H activity associated with HIV-1 reverse transcriptase (2009), J. Med. Chem., 52, 1380-1387.
[Allen 1996] Allen, S.; Krawczyk, S.; McGee, L.; Bischofberger, N.; Mulato, A.; Cherrington, J. Inhibition of HIV-1 RNase H activity by nucleotide dimers and monomers (1996), Antiviral Chem. Chemother., 7, 37-45.
[Gabbara 1999] Gabbara, S.; Davis, W.R.; Hupe, L.; Hupe, D.; Peliska, J.A. Inhibitors of DNA strand transfer reactions catalyzed by HIV-1 reverse transcriptase (1999), Biochemistry, 38, 13070-13076.
[Davis 2000] Davis, W.R.; Tomsho, J.; Nikam, S.; Cook, E.M.; Somand, D.; Peliska, J.A. Inhibition of HIV-1 reverse transcriptase-catalyzed DNA strand transfer reactions by 4-chlorophenylhydrazone of mesoxalic acid (2000), Biochemistry, 39, 14279-14291.
[Moelling 1989] Moelling, K.; Schulze, T.; Diringer, H. Inhibition of human immunodeficiency virus type 1 RNase H by sulfated polyanions (1989), J. Virol., 63, 5489-5491.
[Temiz 2002] Temiz, N.; Bahar, I. Inhibitor binding alters the directions of domain motions in HIV-1 reverse transcriptase (2002), Proteins Struct. Funct. Genet., 49, 61-70.
[Di Grandi 2010] Di Grandi, M.; Olson, M.; Prashad, A.S.; Bebernitz, G.; Luckay, A.; Mullen, S.; Hu, Y.; Krishnamurthy, G.; Pitts, K.; OConnell, J. Small molecule inhibitors of HIV RT Ribonuclease H (2010), Bioorg. Med. Chem. Lett., 20, 398-402.
[Himmel 2009] Himmel, D.M.; Maegley, K.A.; Pauly, T.A.; Bauman, J.D.; Das, K.; Dharia, C.; Clark, A.D.; Ryan, K.; Hickey, M.J.; Love, R.A.; Hughes, S.H.; Bergqvist, S.; Arnold, E. Structure of HIV-1 reverse transcriptase with the inhibitor beta-thujaplicinol bound at the RNase H active site (2009), Structure, 17, 1625-1635.
[Farias 2011] Farias, R.V.; Vargas, D.A.; Castillo, A.E.; Valenzuela, B.; Cote, M.L.; Roth, M.J.; Leon, O. Expression of an Mg2+-dependent HIV-1 RNase H construct for drug screening (2011), Antimicrob. Agents Chemother., 55, 4735-4741.
[Kumar 2010] Kumar, A. Binding of dumbbell oligonucleotides to MoMuLV reverse transcriptase: inhibitory properties of RNase H activity (2010), E-J. Chem., 7, 701-708.
[Billamboz 2011a] Billamboz, M.; Bailly, F.; Lion, C.; Calmels, C.; Andreola, M.L.; Witvrouw, M.; Christ, F.; Debyser, Z.; De Luca, L.; Chimirri, A.; Cotelle, P. 2-hydroxyisoquinoline-1,3(2H,4H)-diones as inhibitors of HIV-1 integrase and reverse transcriptase RNase H domain: influence of the alkylation of position 4 (2011), Eur. J. Med. Chem., 46, 535-546.
[Esposito 2011] Esposito, F.; Kharlamova, T.; Distinto, S.; Zinzula, L.; Cheng, Y.C.; Dutschman, G.; Floris, G.; Markt, P.; Corona, A.; Tramontano, E. Alizarine derivatives as new dual inhibitors of the HIV-1 reverse transcriptase-associated DNA polymerase and RNase H activities effective also on the RNase H activity of non-nucleoside resistant reverse transcriptases (2011), FEBS J., 278, 1444-1457.
[Biondi 2010] Biondi, M.J.; Beilhartz, G.L.; McCormick, S.; Goette, M. N348I in HIV-1 reverse transcriptase can counteract the nevirapine-mediated bias toward RNase H cleavage during plus-strand initiation (2010), J. Biol. Chem., 285, 26966-26975.
[Billamboz 2011b] Billamboz, M.; Bailly, F.; Lion, C.; Touati, N.; Vezin, H.; Calmels, C.; Andreola, M.; Christ, F.; Debyser, Z.; Cotelle, P. Magnesium chelating 2-hydroxyisoquinoline-1,3(2H, 4H)-diones, as inhibitors of HIV-1 integrase and/or the HIV-1 reverse transcriptase ribonuclease H domain: Discovery of a novel selective inhibitor of the ribonuclease H function (2011), J. Med. Chem., 54, 1812-1824.
[Chung 2011] Chung, S.; Himmel, D.; Jiang, J.; Wojtak, K.; Bauman, J.; Rausch, J.; Wilson, J.; Beutler, J.; Thomas, C.; Arnold, E.; Le Grice, S. Synthesis, activity, and structural analysis of novel alpha-hydroxytropolone inhibitors of human immunodeficiency virus reverse transcriptase-associated ribonuclease H (2011), J. Med. Chem., 54, 4462-4473.
[Su 2010] Su, H.P.; Yan, Y.; Prasad, G.S.; Smith, R.F.; Daniels, C.L.; Abeywickrema, P.D.; Reid, J.C.; Loughran, H.M.; Kornienko, M.; Sharma, S.; Grobler, J.A.; Xu, B.; Sardana, V.; Allison, T.J.; Williams, P.D.; Darke, P.L.; Hazuda, D.J.; Munshi, S. Structural basis for the inhibition of RNase H activity of HIV-1 reverse transcriptase by RNase H active site-directed inhibitors (2010), J. Virol., 84, 7625-7633.
[Delviks-Frankenberry 2010] Delviks-Frankenberry, K.A.; Nikolenko, G.N.; Pathak, V.K. The connection between HIV drug resistance and RNase H (2010), Viruses, 2, 1476-1503.
[Singh 2010] Singh, K.; Marchand, B.; Kirby, K.; Michailidis, E.; Sarafianos, S. Structural aspects of drug resistance and inhibition of HIV-1 reverse transcriptase (2010), Viruses, 2, 606-638.
[Beilhartz 2010] Beilhartz, G.; Goette, M. HIV-1 ribonuclease H: structure, catalytic mechanism and inhibitors (2010), Viruses, 2, 900-926.
[Corona 2014] Corona, A.; Di Leva, F.S.; Thierry, S.; Pescatori, L.; Cuzzucoli Crucitti, G.; Subra, F.; Delelis, O.; Esposito, F.; Rigogliuso, G.; Costi, R.; Cosconati, S.; Novellino, E.; Di Santo, R.; Tramontano, E. Identification of highly conserved residues involved in inhibition of HIV-1 RNase H function by diketo acid derivatives (2014), Antimicrob. Agents Chemother., 58, 6101-6110.
[Ilina 2012] Ilina, T.; Labarge, K.; Sarafianos, S.G.; Ishima, R.; Parniak, M.A. Inhibitors of HIV-1 reverse transcriptase-associated ribonuclease H activity (2012), Biology, 1, 521-541.
[Velthuisen 2014] Velthuisen, E.J.; Johns, B.A.; Gerondelis, P.; Chen, Y.; Li, M.; Mou, K.; Zhang, W.; Seal, J.W.; Hightower, K.E.; Miranda, S.R.; Brown, K.; Leesnitzer, L. Pyridopyrimidinone inhibitors of HIV-1 RNase H (2014), Eur. J. Med. Chem., 83, 609-616.
[Beilhartz 2014] Beilhartz, G.L.; Ngure, M.; Johns, B.A.; DeAnda, F.; Gerondelis, P.; Goette, M. Inhibition of the ribonuclease H activity of HIV-1 reverse transcriptase by GSK5750 correlates with slow enzyme-inhibitor dissociation (2014), J. Biol. Chem., 289, 16270-16277.
[Costi 2014] Costi, R.; Metifiot, M.; Chung, S.; Cuzzucoli Crucitti, G.; Maddali, K.; Pescatori, L.; Messore, A.; Madia, V.N.; Pupo, G.; Scipione, L.; Tortorella, S.; Di Leva, F.S.; Cosconati, S.; Marinelli, L.; Novellino, E.; Le Grice, S.F.; Corona, A.; Pommier, Y.; Marchand, C.; Di Santo, R. Basic quinolinonyl diketo acid derivatives as inhibitors of HIV integrase and their activity against RNase H function of reverse transcriptase (2014), J. Med. Chem., 57, 3223-3234.
[Himmel 2014] Himmel, D.M.; Myshakina, N.S.; Ilina, T.; Van Ry, A.; Ho, W.C.; Parniak, M.A.; Arnold, E. Structure of a dihydroxycoumarin active-site inhibitor in complex with the RNase H domain of HIV-1 reverse transcriptase and structure-activity analysis of inhibitor analogs (2014), J. Mol. Biol., 426, 2617-2631.
[Corona 2016] Corona, A.; Desantis, J.; Massari, S.; Distinto, S.; Masaoka, T.; Sabatini, S.; Esposito, F.; Manfroni, G.; Maccioni, E.; Cecchetti, V.; Pannecouque, C.; Le Grice, S.; Tramontano, E.; Tabarrini, O. Studies on cycloheptathiophene-3-carboxamide derivatives as allosteric HIV-1 ribonuclease H inhibitors (2016), ChemMedChem, 11, 1709-1720 .
[Kankanala 2017] Kankanala, J.; Kirby, K.A.; Huber, A.D.; Casey, M.C.; Wilson, D.J.; Sarafianos, S.G.; Wang, Z. Design, synthesis and biological evaluations of N-hydroxy thienopyrimidine-2,4-diones as inhibitors of HIV reverse transcriptase-associated RNase H (2017), Eur. J. Med. Chem., 141, 149-161 .
[Wang 2018a] Wang, L.; Tang, J.; Huber, A.D.; Casey, M.C.; Kirby, K.A.; Wilson, D.J.; Kankanala, J.; Xie, J.; Parniak, M.A.; Sarafianos, S.G.; Wang, Z. 6-Arylthio-3-hydroxypyrimidine-2,4-diones potently inhibited HIV reverse transcriptase-associated RNase H with antiviral activity (2018), Eur. J. Med. Chem., 156, 652-665 .
[Wang 2018b] Wang, L.; Tang, J.; Huber, A.D.; Casey, M.C.; Kirby, K.A.; Wilson, D.J.; Kankanala, J.; Parniak, M.A.; Sarafianos, S.G.; Wang, Z. 6-Biphenylmethyl-3-hydroxypyrimidine-2,4-diones potently and selectively inhibited HIV reverse transcriptase-associated RNase H (2018), Eur. J. Med. Chem., 156, 680-691 .
[Tang 2019] Tang, J.; Do, H.T.; Huber, A.D.; Casey, M.C.; Kirby, K.A.; Wilson, D.J.; Kankanala, J.; Parniak, M.A.; Sarafianos, S.G.; Wang, Z. Pharmacophore-based design of novel 3-hydroxypyrimidine-2,4-dione subtypes as inhibitors of HIV reverse transcriptase-associated RNase H tolerance of a nonflexible linker (2019), Eur. J. Med. Chem., 166, 390-399 .
[Tang 2016] Tang, J.; Liu, F.; Nagy, E.; Miller, L.; Kirby, K.A.; Wilson, D.J.; Wu, B.; Sarafianos, S.G.; Parniak, M.A.; Wang, Z. 3-Hydroxypyrimidine-2,4-diones as selective active site inhibitors of HIV reverse transcriptase-associated RNase H design, synthesis, and biochemical evaluations (2016), J. Med. Chem., 59, 2648-2659 .
[Murelli 2016] Murelli, R.P.; D'Erasmo, M.P.; Hirsch, D.R.; Meck, C.; Masaoka, T.; Wilson, J.A.; Zhang, B.; Pal, R.K.; Gallicchio, E.; Beutler, J.A.; Le Grice, S.F. Synthetic alpha-hydroxytropolones as inhibitors of HIV reverse transcriptase ribonuclease H activity (2016), MedChemComm, 7, 1783-1788 .
[Ngoutane Mfopa 2018] Ngoutane Mfopa, A.; Corona, A.; Eloh, K.; Tramontano, E.; Frau, A.; Boyom, F.F.; Caboni, P.; Tocco, G. Uvaria angolensis as a promising source of inhibitors of HIV-1 RT-associated RNA-dependent DNA polymerase and RNase H functions (2018), Nat. Prod. Res., 32, 640-647 .
[Figiel 2017] Figiel, M.; Krepl, M.; Poznanski, J.; Golab, A.; Sponer, J.; Nowotny, M. Coordination between the polymerase and RNase H activity of HIV-1 reverse transcriptase (2017), Nucleic Acids Res., 45, 3341-3352 .